Reaction: genistein,[reduced NADPH---hemoprotein reductase]:oxygen oxidoreductase (2'-hydroxylating)
KEGG reaction R06607

Equation:
Genistein + [Reduced NADPH---hemoprotein reductase] + Oxygen <=> 2'-Hydroxygenistein + [Oxidized NADPH---hemoprotein reductase] + H2O

Compounds:
H2O (C00001, H2O)
Oxygen (C00007, O2)
[Reduced NADPH---hemoprotein reductase] (C03024)
[Oxidized NADPH---hemoprotein reductase] (C03161)
Genistein (C06563, C15H10O5)
2'-Hydroxygenistein (C12134, C15H10O6)

Substrate-product pairs:
Genistein / 2'-Hydroxygenistein (RC00046)

Pathways:
Isoflavonoid biosynthesis (map00943)

Enzymes:
isoflavone 2'-hydroxylase (EC 1.14.14.90)

Orthologs:
isoflavone/4'-methoxyisoflavone 2'-hydroxylase (CYP81E, K13260)

Cross-references:
RHEA: 56111
